atp6v0d1 (ZFIN:ZDB-GENE-030131-1531)
Organism: Danio rerio
Type: Gene Ontology causal activity model

Annotated activities:
- atp6v0d1 acts causally upstream of or within retina development in camera-type eye [mutant phenotype: PMID 15716491]
- atp6v0d1 acts causally upstream of or within heart looping [mutant phenotype: PMID 21844891]
- atp6v0d1 acts causally upstream of or within pronephric duct development [mutant phenotype: PMID 21844891]
- atp6v0d1 acts causally upstream of or within neuromast hair cell development [mutant phenotype: PMID 21844891]
- atp6v0d1 acts causally upstream of or within melanosome organization [mutant phenotype: PMID 18836173]
- atp6v0d1 acts causally upstream of or within eye pigment granule organization [mutant phenotype: PMID 18836173]
- atp6v0d1 acts causally upstream of or within response to copper ion [mutant phenotype: PMID 19008952]
- atp6v0d1 acts causally upstream of or within retinal pigment epithelium development [mutant phenotype: PMID 18836173]
- atp6v0d1 acts causally upstream of or within cilium assembly [mutant phenotype: PMID 21844891]